PANX1 (Homo sapiens): relations recorded in Comparative Toxicogenomics Database
Pathway Commons computed the links between genes from records about chemicals. Many just mean that two genes share a chemical or a treatment in the cited papers.

PANX1 catalyses a step that follows the step catalysed by ABL1 [PMID 19213873, 33070465]; ACSL5 [PMID 19213873, 32347412]; BIRC5 [PMID 19213873, 32497533]; CPT2 [PMID 19213873]; CSF2 [PMID 19213873, 32347412]; F2 [PMID 15342215, 19213873]; FAM66C [PMID 19213873, 34418280]; FASN [PMID 19213873, 26670611]; INS [PMID 19213873, 26739624]; KCND2 [PMID 19213873, 34418280]; KHK [PMID 19158351, 19213873]; MFN2 [PMID 19213873, 24898700]; MIR23B [PMID 19213873, 34418280]; MT-CO3 [PMID 17428446, 19213873]; MYH7 [PMID 19213873, 29741611]; PARP1 [PMID 19213873, 21767558]; PPARG [PMID 19213873, 26670611]; SLC25A14 [PMID 19213873, 20600837]; SLC2A4 [PMID 19213873, 34904774]; SLC46A1 [PMID 19213873, 21879757]; SNCA [PMID 19213873, 24989254]; TGFB1 [PMID 19213873, 35366062]; TNF [PMID 19213873, 24898700]; TP53 [PMID 19213873, 21042727, 33070465]; UCP1 [PMID 19213873, 26670611].
PANX1 catalyses a step that follows the step catalysed by VDAC1 [PMID 19213873, 22858589].
PANX1 is affected by ATP [PMID 19023039]; CARBENOXOLONE [PMID 19213873]; CGP 52608 [PMID 28238834]; Resveratrol [PMID 23557933]; aflatoxin B1 [PMID 20106945, 27153756]; benzo[a]pyrene [PMID 26238291, 32234424]; benzo[a]pyrene diol epoxide I [PMID 19150397, 20382639]; bisphenol A [PMID 31601247]; cadmium atom [PMID 35301059]; carbamazepine [PMID 25979313]; cisplatin [PMID 27392435]; copper(II) sulfate [PMID 19549813]; crocidolite asbestos [PMID 24160326]; cyclosporin A [PMID 20106945]; doxorubicin [PMID 29803840]; ethyl methanesulfonate [PMID 23649840]; formaldehyde [PMID 23649840]; hydrogen peroxide [PMID 20044591]; leflunomide [PMID 28988120]; methyl methanesulfonate [PMID 23649840]; nickel atom [PMID 24768652, 25583101]; paracetamol [PMID 21420995]; phenobarbital [PMID 19159669]; probenecid [PMID 19213873]; sodium arsenite [PMID 28589171].
PANX1 is affected by valproic acid [PMID 25979313].
PANX1 is in a complex with RORA.